cholesteryl (9Z-octadecenoate) + H2O = cholesterol + (9Z)-octadecenoate + H(+)
Rhea reaction RHEA:33875

Left side:
- cholesteryl (9Z-octadecenoate) [cholesteryl oleate]: CHEBI:46898; formula C45H78O2, charge 0; SMILES CCCCCCCC/C=C\CCCCCCCC(=O)O[C@H]1CC[C@@]2(C)C(=CC[C@H]3[C@@H]4CC[C@H]([C@H](C)CCCC(C)C)[C@@]4(C)CC[C@@H]32)C1
- H2O [water]: CHEBI:15377; formula H2O, charge 0; SMILES O
Right side:
- cholesterol: CHEBI:16113; formula C27H46O, charge 0; SMILES CC(C)CCC[C@@H](C)[C@H]1CC[C@H]2[C@@H]3CC=C4C[C@@H](O)CC[C@]4(C)[C@H]3CC[C@]12C
- (9Z)-octadecenoate [oleate]: CHEBI:30823; formula C18H33O2, charge -1; SMILES CCCCCCCC/C=C\CCCCCCCC(=O)[O-]
- H(+) [hydron]: CHEBI:15378; formula H, charge 1; SMILES [H+]
Reaction SMILES (left to right): [H][C@@]12C/C=C3/C[C@@H](OC(=O)CCCCCCC/C=C\CCCCCCCC)CC[C@]3(C)[C@@]1([H])CC[C@@]1(C)[C@@]2([H])CC[C@]1([H])[C@H](C)CCCC(C)C.[H]O[H]>>[H][C@@]12C/C=C3/C[C@@H](O)CC[C@]3(C)[C@@]1([H])CC[C@@]1(C)[C@@]2([H])CC[C@]1([H])[C@H](C)CCCC(C)C.CCCCCCCC/C=C\CCCCCCCC(=O)[O-].[H+]
Status: approved, chemically balanced.
Gene Ontology function: GO:0004771 sterol ester esterase activity
Specific form of: a cholesterol ester + H2O = cholesterol + a fatty acid + H(+) (RHEA:36403)

Enzymes curated in Swiss-Prot (23 proteins, 9 organisms):
- Homo sapiens (Human): CEL, Bile salt-activated lipase (P19835; physiological direction left-to-right; by similarity); CES1, Liver carboxylesterase 1 (P23141; physiological direction left-to-right; experimental; PMID:11015575, PMID:16024911, PMID:16971496, PMID:18762277); LIPA, Lysosomal acid lipase/cholesteryl ester hydrolase (P38571; physiological direction left-to-right; experimental; PMID:15269241, PMID:1718995, PMID:7204383, PMID:8112342, PMID:9633819); LIPE, Hormone-sensitive lipase (Q05469; physiological direction left-to-right; experimental; PMID:15716583); NCEH1, Neutral cholesterol ester hydrolase 1 (Q6PIU2; physiological direction left-to-right; by similarity)
- Mus musculus (Mouse): Lipe, Hormone-sensitive lipase (P54310; physiological direction left-to-right; experimental; PMID:15550674, PMID:20625037); Cel, Bile salt-activated lipase (Q64285; physiological direction left-to-right; experimental; PMID:27509211); Nceh1, Neutral cholesterol ester hydrolase 1 (Q8BLF1; physiological direction left-to-right; experimental; PMID:18782767, PMID:20625037); Ces1, Liver carboxylesterase 1 (Q8VCC2; physiological direction left-to-right; by similarity); Lipa, Lysosomal acid lipase/cholesteryl ester hydrolase (Q9Z0M5; physiological direction left-to-right; by similarity)
- Rattus norvegicus (Rat): Nceh1, Neutral cholesterol ester hydrolase 1 (B2GV54; physiological direction left-to-right; by similarity); Cel, Bile salt-activated lipase (P07882; physiological direction left-to-right; experimental; PMID:1999399, PMID:2211595); Lipe, Hormone-sensitive lipase (P15304; physiological direction left-to-right; experimental; PMID:10694408, PMID:9162045); Lipa, Lysosomal acid lipase/cholesteryl ester hydrolase (Q64194; physiological direction left-to-right; by similarity)
- Saccharomyces cerevisiae (strain ATCC 204508 / S288c) (Baker's yeast): TGL4, Triacylglycerol lipase 4 (P36165; physiological direction left-to-right; experimental; PMID:20332534)
- Bos taurus (Bovine): LIPE, Hormone-sensitive lipase (P16386; physiological direction left-to-right; by similarity); CEL, Bile salt-activated lipase (P30122; physiological direction left-to-right; by similarity); NCEH1, Neutral cholesterol ester hydrolase 1 (Q1JQE6; physiological direction left-to-right; by similarity)
- Ictidomys tridecemlineatus (Thirteen-lined ground squirrel) (Spermophilus tridecemlineatus): LIPE, Hormone-sensitive lipase (Q9R101; physiological direction left-to-right; by similarity)
- Macaca fascicularis (Crab-eating macaque) (Cynomolgus monkey): CES1, Liver carboxylesterase 1 (O46421; physiological direction left-to-right; by similarity); LIPA, Lysosomal acid lipase/cholesteryl ester hydrolase (Q4R4S5; physiological direction left-to-right; by similarity)
- Pongo abelii (Sumatran orangutan) (Pongo pygmaeus abelii): NCEH1, Neutral cholesterol ester hydrolase 1 (Q5R8Y5; physiological direction left-to-right; by similarity)
- Sus scrofa (Pig): LIPE, Hormone-sensitive lipase (Q68J42; physiological direction left-to-right; by similarity)

Literature: PMID:11015575, PMID:15550674, PMID:20332534, PMID:15716583, PMID:18782767, PMID:8112342, PMID:27509211, PMID:8912675, PMID:7204383, PMID:20625037, PMID:7240206, PMID:3196730
